The TMEM147 (TMEM147) Family (TC 8.A.145)
=========================================

Transporter Classification Database family. Class 8: Accessory Factors Involved in Transport; subclass 8.A: Auxiliary transport proteins. 7 transport systems.

8.A.145.1.1  TMEM147 of 224 aas and 7 TMSs. It is an auxiliary protein for a protein translocase complex (McGilvray et al. 2020). See family description for details.
  Example: TMEM147 protein of Homo sapiens
  Protein: TMEM147 (Q9BVK8) - BOS complex subunit TMEM147 - Homo sapiens (Human) - 7 TMS - Endoplasmic reticulum membrane / Multi-pass membrane protein

8.A.145.1.2  Uncharacterized protein of 269 aas and 7 TMSs
  Example: UP of Plasmodium vivax (malaria parasite P. vivax)
  Protein: XP_001614377.1 - hypothetical protein, conserved - Plasmodium vivax - 7 TMS

8.A.145.1.3  Uncharacterized protein of 253 aas and 7 TMSs in a 2 + 2 + 3 TMS arrangement.
  Example: UP of Naegleria gruberi
  Protein: XP_002673770.1 - predicted protein - Naegleria gruberi strain NEG-M - 7 TMS

8.A.145.1.4  Uncharacterized membrane protein of 243 aas and 6 TMSs in a 3 + 3 TMS arrangement.
  Example: UP of Zea mays
  Protein: AQK62621.1 - seven transmembrane domain protein - Zea mays - 6 TMS

8.A.145.1.5  DJ-1 -like protein B of 392 aas and 7 N-terminal TMSs plus a largely hydrophilic C-terminal domain of about 170 aas, possibly with a single central TMS.
  Example: DJ-1 protein of Babesia sp. Xinjiang
  Protein: XP_028871017.1 - Protein DJ-1 -like protein B - Babesia sp. Xinjiang - 8 TMS

8.A.145.1.7  Uncharacterized membrane protein of 411 aas and 10 TMSs.
  Example: UP of Cystoisospora suis
  Protein: PHJ15575.1 - Length: - Cystoisospora suis

8.A.145.1.8  Uncharacterized protein of 256 aas and 7 TMSs in a 1 + 3 + 3 TMS arrangement.
  Example: UP of Polysphondylium violaceum
  Protein: KAF2077471.1 - hypothetical protein CYY_001244 - Polysphondylium violaceum - 7 TMS